Regulation of primitive erythrocyte differentiation enabled by p2ry12 and gata1a Drer
GO-CAM causal activity model. Organism: Danio rerio.
Gene products: gata1a, p2ry12

Activities:
1. activity of p2ry12 [PMID 32555443]
   is causally upstream of or within regulation of primitive erythrocyte differentiation [PMID 32555443]

2. activity of gata1a [PMID 32555443]
   is causally upstream of or within regulation of primitive erythrocyte differentiation [PMID 32555443]
Other statements:
- molecular_function
- p2ry12
- regulation of primitive erythrocyte differentiation